Data on one enzyme class from the literature (BRENDA) (part 3 of 5)

Lin, M.; Hiyama, A.; Kondo, K.; Nagata, T.; Katahira, M. Classification of fungal glucuronoyl esterases (FGEs) and characterization of two new FGEs from Ceriporiopsis subvermispora and Pleurotus eryngii (2018), Appl. Microbiol. Biotechnol., 102, 9635-9645 .
Organisms: Gelatoporia subvermispora, Pleurotus eryngii
Substrates and products: benzyl D-glucuronate + H2O -> benzyl alcohol + D-glucuronic acid [Gelatoporia subvermispora, Pleurotus eryngii]; benzyl glucuronic acid + H2O -> benzyl alcohol + glucuronic acid [Gelatoporia subvermispora, Pleurotus eryngii]; UDH-coupled spectrophotometric assaying of GE enzymatic reaction, hydrolysis of BnGlcA catalyzed by GE and spectrophotometric assaying by NAD+-dependent oxidation of GlcA using uronate dehydrogenase (UDH), overview [Gelatoporia subvermispora, Pleurotus eryngii]
Metals and ions: divalent metal ions, such as Mg2+ and Ca2+, are not necessary for the enzyme to exert its activity [Gelatoporia subvermispora, Pleurotus eryngii]
Inhibitors (-): CHAPS (1%, 30°C, 20 min, about 10% loss of activity) [Pleurotus eryngii]; EDTA (10 mM, 30°C, 20 min, about 15% loss of activity; 15% inhibition at 10 mM) [Gelatoporia subvermispora, Pleurotus eryngii]; glycerol (46% inhibition at 5% glycerol; 5%, 30°C, 20 min, about 45% loss of activity) [Gelatoporia subvermispora, Pleurotus eryngii]; imidazole (5 mM, 30°C, 20 min, about 30% loss of activity) [Gelatoporia subvermispora]; imidazole (5 mM, 30°C, 20 min, about 10% loss of activity) [Pleurotus eryngii]; NaN3 (5 mM, 30°C, 20 min, about 15% loss of activity) [Pleurotus eryngii]; PMSF (5 mM, 30°C, 20 min, about 25% loss of activity) [Gelatoporia subvermispora]; PMSF (5 mM, 30°C, 20 min, about 5% loss of activity) [Pleurotus eryngii]; SDS (1%, 30°C, 20 min, complete loss of activity; almost complete inhibition at 1%) [Gelatoporia subvermispora]; SDS (1%, 30°C, 20 min, about 95% loss of activity; almost complete inhibition at 1%) [Pleurotus eryngii]; tris(2-carboxyethyl)phosphine (5 mM, 30°C, 20 min, about 35% loss of activity) [Gelatoporia subvermispora]; tris(2-carboxyethyl)phosphine (5 mM, 30°C, 20 min, about 20% loss of activity) [Pleurotus eryngii]; Tween 80 (2%, 30°C, 20 min, about 10% loss of activity) [Pleurotus eryngii]
KM: 23.9 mM for benzyl glucuronic acid (pH 6.2, 30°C) [Pleurotus eryngii]; 55.8 mM for benzyl glucuronic acid (pH 6.2, 30°C) [Gelatoporia subvermispora]
kcat: 23.6 s-1 for benzyl glucuronic acid (pH 6.2, 30°C) [Gelatoporia subvermispora]; 104.6 s-1 for benzyl glucuronic acid (pH 6.2, 30°C) [Pleurotus eryngii]
kcat/KM: 0.42 mM-1 s-1 for benzyl glucuronic acid (pH 6.2, 30°C) [Gelatoporia subvermispora]; 4.38 mM-1 s-1 for benzyl glucuronic acid (pH 6.2, 30°C) [Pleurotus eryngii]
Function: evolution (building of a phylogenetic tree from almost 400 putative FGEs obtained on BLAST analysis and definition of six main clades. In the phylogenetic tree, all the putative FGEs of ascomycetes cluster in clades I to IV, and most of the putative FGEs of basidiomycetes (B-FGEs) cluster in clades V to VI, several B-FGEs are found to cluster in clade II. Most FGEs of clade II have higher theoretical isoelectric points than those in the other five clades. The enzyme from Ceriporiopsis subvermispora belongs to clade V) [Gelatoporia subvermispora]; evolution (building of a phylogenetic tree from almost 400 putative FGEs obtained on BLAST analysis and definition of six main clades. In the phylogenetic tree, all the putative FGEs of ascomycetes cluster in clades I to IV, and most of the putative FGEs of basidiomycetes (B-FGEs) cluster in clades V to VI, several B-FGEs are found to cluster in clade II. Most FGEs of clade II have higher theoretical isoelectric points than those in the other five clades. The enzyme from Pleurotus eryngii belongs to clade II) [Pleurotus eryngii]; physiological function (fungal glucuronoyl esterases (FGEs) catalyze cleavage of the ester bond connecting a lignin alcohol to the xylan-bound 4-O-methyl-D-glucuronic acid of glucuronoxylans. Thus, FGEs are capable of degrading lignin-carbohydrate complexes) [Gelatoporia subvermispora, Pleurotus eryngii]
Post-translational modification: glycoprotein (the enzyme contains a CBM domain at residues 23-50) [Pleurotus eryngii]
Subunits: x * 46000, recombinant His-tagged enzyme, SDS-PAGE [Gelatoporia subvermispora]
pH optimum: 6.2 (assay at) [Gelatoporia subvermispora, Pleurotus eryngii]
Temperature optimum: 30 °C (assay at) [Gelatoporia subvermispora, Pleurotus eryngii]
pI: 4.48 (calculated) [Gelatoporia subvermispora]; 4.48 (sequence calculation) [Gelatoporia subvermispora]; 5.08 (sequence calculation, CBM domain) [Pleurotus eryngii]; 7.3 (calculated) [Pleurotus eryngii]; 7.3 (sequence calculation, full-length enzyme) [Pleurotus eryngii]; 8.38 (sequence calculation, catalytic domain (CE15 domain)) [Pleurotus eryngii]
Stability: enzyme PeGE exhibits high tolerance toward several denaturing agents [Pleurotus eryngii]
Cloning: expression in Pichia pastoris [Gelatoporia subvermispora, Pleurotus eryngii]; gene csge, functional recombinant expression of His6-tagged full-length enzyme and catalytic domain (residues 25-352) of enzyme CsGE in Pichia pastoris strain X-33, the recombinant enzyme is secreted to the culture medium [Gelatoporia subvermispora]; gene pege, functional recombinant expression of His6-tagged His6-tagged full-length enzyme and catalytic domain (residues 108-429) of enzyme PeGE in Pichia pastoris strain X-33, recombinant enzyme is secreted to the culture medium [Pleurotus eryngii]
Purification: recombinant His6-tagged His6-tagged full-length enzyme and catalytic domain (residues 108-429) of enzyme PeGE from Pichia pastoris strain X-33 by ultrafiltration, nickel affinity chromatography, and again ultrafiltration [Pleurotus eryngii]; recombinant His6-tagged His6-tagged full-length enzyme and catalytic domain (residues 25-352) of enzyme CsGE from Pichia pastoris strain X-33 by ultrafiltration, nickel affinity chromatography, and again ultrafiltration [Gelatoporia subvermispora]
Application: degradation (fungal glucuronoyl esterases (FGEs) catalyze cleavage of the ester bond connecting a lignin alcohol to the xylan-bound 4-O-methyl-D-glucuronic acid of glucuronoxylans. Thus, FGEs are capable of degrading lignin-carbohydrate complexes and have potential for biotechnological applications toward woody biomass utilization) [Gelatoporia subvermispora, Pleurotus eryngii]; fungal glucuronoyl esterases (FGEs) catalyze cleavage of the ester bond connecting a lignin alcohol to the xylan-bound 4-O-methyl-D-glucuronic acid of glucuronoxylans. Thus, FGEs are capable of degrading lignin-carbohydrate complexes and have potential for biotechnological applications toward woody biomass utilization [Gelatoporia subvermispora, Pleurotus eryngii]

Mosbech, C.; Holck, J.; Meyer, A.; Agger, J. The natural catalytic function of CuGE glucuronoyl esterase in hydrolysis of genuine lignin-carbohydrate complexes from birch (2018), Biotechnol. Biofuels, 11, 71 .
Organisms: Cerrena unicolor
Substrates and products: 4-nitrophenylacetate + H2O -> 4-nitrophenol + acetic acid (acetylxylan esterase activity); benzyl-D-glucuronate + H2O -> benzyl alcohol + D-glucuronic acid; the enzyme catalyze removal of all glucuronoxylan associated with lignin. This is a direct result of enzymatic cleavage of the ester bonds connecting glucuronoxylan to lignin via 4-O-methyl glucuronoyl-ester linkages; a lignin-enriched substrate is prepared from raw birchwood by thermal ethanol extraction, the generated lignin-rich precipitate (LRP) serves as substrate for CuGE. The chemical composition of LRP and raw birchwood is determined by acid hydrolysis and confirmes an enrichment of glucuronoyl substituted xylan and lignin with practically no structural glucan in comparison to the raw birchwood substrate. CuGE catalyzes the release of a mixture of acetylated aldouronic acids upon reaction on LRP. The enzyme shows no endoxylanase or acetyl xylan esterase activity. Glucuronoyl esterases are capable of hydrolyzing ester-linked LCCs of glucuronoxylan and lignin. LC-MS analysis shows that the product profiles contain a mixture of acetylated aldouronic acids containing 4-O-methyl-glucuronosyl (MeGlcA) ranging from DP 3 to DP 5. Substrate specificity, detailed overview
Function: physiological function (a natural catalytic function of CuGE glucuronoyl esterase lays in hydrolysis of genuine lignin-carbohydrate complexes from birch. The detailed product profile of aldouronic acids released from birchwood lignin by a glucuronoyl esterase from the white-rot fungus Cerrena unicolor (CuGE): CuGE releases substrate for GH10 endo-xylanase which results in significantly increased product release compared to the action of endo-xylanase alone. CuGE also releases neutral xylo-oligosaccharides that can be ascribed to the enzymes feruloyl esterase side activity as demonstrated by release of ferulic acid from insoluble wheat arabinoxylan)
pH optimum: 6-7.5 (assay at)
Temperature optimum: 40 °C (assay at)
Cloning: recombinant expression of His-tagged enzyme CuGE in Pichia pastoris
Purification: recombinant His-tagged enzyme CuGE from Pichia pastoris by nickel affinity chromatography and ultrafiltration
Application: biofuel production (efficient and complete enzymatic degradation is an essential prerequisite in the utilization of lignocellulosic material for production of energy and value-added biorefinery products. Glucuronoyl esterase CE15 is a candidate for polishing lignin for residual carbohydrates to achieve pure, native lignin fractions after minimal pretreatment); glucuronoyl esterases are highly important enzymes for industrial applications that aim for selective lignin recovery in order to obtain a final high-quality lignin product from hardwood

dErrico, C.; Börjesson, J.; Ding, H.; Krogh, K.; Spodsberg, N.; Madsen, R.; Monrad, R. Improved biomass degradation using fungal glucuronoyl-esterases-hydrolysis of natural corn fiber substrate (2016), J. Biotechnol., 219, 117-123 .
Organisms: Cerrena unicolor, Schizophyllum commune, Schizophyllum commune H4-8, Trichoderma reesei
Substrates and products: 4-O-methyl-glucuronic acid gamma-linked to a lignin dimer + H2O -> ? [Schizophyllum commune, Cerrena unicolor, Schizophyllum commune H4-8]
KM: 1.4 mM for 4-O-methyl-glucuronic acid gamma-linked to a lignin dimer (pH 6.0, 30°C) [Schizophyllum commune]; 3.4 mM for 4-O-methyl-glucuronic acid gamma-linked to a lignin dimer (pH 6.0, 30°C) [Cerrena unicolor]
kcat: 125 s-1 for 4-O-methyl-glucuronic acid gamma-linked to a lignin dimer (pH 6.0, 30°C) [Schizophyllum commune]; 285 s-1 for 4-O-methyl-glucuronic acid gamma-linked to a lignin dimer (pH 6.0, 30°C) [Cerrena unicolor]
kcat/KM: 83 mM-1 s-1 for 4-O-methyl-glucuronic acid gamma-linked to a lignin dimer (pH 6.0, 30°C) [Cerrena unicolor]; 89 mM-1 s-1 for 4-O-methyl-glucuronic acid gamma-linked to a lignin dimer (pH 6.0, 30°C) [Schizophyllum commune]
Post-translational modification: glycoprotein [Trichoderma reesei]
Subunits: x * 60000, SDS-PAGE [Trichoderma reesei]
Molecular weight: 60000 Da (SDS-PAGE) [Trichoderma reesei]
pH optimum: 6 (assay at) [Trichoderma reesei, Schizophyllum commune, Cerrena unicolor]
Temperature optimum: 30 °C (assay at) [Trichoderma reesei, Schizophyllum commune, Cerrena unicolor]
pH stability: 5 (good stability at pH 5.0) [Trichoderma reesei]
Thermal stability: 71 °C (thermal denaturation temperature) [Trichoderma reesei]
Cloning: cloned into the expression vector pDAU109 and recombinantly expressed in the host Aspergillus oryzae MT3568 [Trichoderma reesei, Schizophyllum commune, Cerrena unicolor]
Application: biofuel production (inclusion of glucuronoyl-esterases in the enzymatic digestion of lignocellulosic biomass) [Trichoderma reesei, Schizophyllum commune, Cerrena unicolor]

Huynh, H.; Arioka, M. Functional expression and characterization of a glucuronoyl esterase from the fungus Neurospora crassa Identification of novel consensus sequences containing the catalytic triad (2016), J. Gen. Appl. Microbiol., 62, 217-224 .
Organisms: Neurospora crassa, Neurospora crassa 74-OR23-1A, Neurospora crassa ATCC 24698, Neurospora crassa CBS 708.71, Neurospora crassa DSM 1257, Neurospora crassa FGSC 987
Natural substrates and products: the enzyme cleaves the ester linkage between lignin alcohols and xylan-bound 4-O-methyl-D-glucuronic acid of hemicellulose [Neurospora crassa, Neurospora crassa CBS 708.71, Neurospora crassa 74-OR23-1A, Neurospora crassa DSM 1257, Neurospora crassa ATCC 24698, Neurospora crassa FGSC 987]
Substrates and products: 3-(4-methoxyphenyl) propyl methyl 4-O-methyl-alpha-D-glucopyranosiduronate + H2O -> methyl 4-O-methyl-D-glucuronic acid + 3-(4-methoxyphenyl) propyl alcohol [Neurospora crassa, Neurospora crassa CBS 708.71, Neurospora crassa 74-OR23-1A, Neurospora crassa DSM 1257, Neurospora crassa ATCC 24698, Neurospora crassa FGSC 987]; 3-(4-methoxyphenyl) propyl methyl 4-O-methyl-alpha-D-glucopyranosiduronate + H2O -> methyl 4-O-methyl-D-glucuronic acid + 3-(4-methoxyphenyl) propyl alcohol (the substrate mimics the ester linkage of 4-O-methyl-D-glucuronic acid in lignin-carbohydrate complexes (LCCs)) [Neurospora crassa, Neurospora crassa CBS 708.71, Neurospora crassa 74-OR23-1A, Neurospora crassa DSM 1257, Neurospora crassa ATCC 24698, Neurospora crassa FGSC 987]
Metals and ions: Al3+ (activates 18% at 1 mM) [Neurospora crassa]; AlCl3 (1 mM, 1.2fold activation) [Neurospora crassa]; Ca2+ (activates 27% at 1 mM) [Neurospora crassa]; CaCl2 (1 mM, 1.3fold activation) [Neurospora crassa]; Fe3+ (activates 15% at 1 mM) [Neurospora crassa]; FeCl3 (1 mM, 1.1fold activation) [Neurospora crassa]; Mg2+ (activates 18% at 1 mM, pH 7.0, 30°C, 10 min) [Neurospora crassa]; MgCl2 (1 mM, 1.2fold activation) [Neurospora crassa]; poor effects on enzyme activity at 1 mM by Mn2+ and Fe2+, and by 5 mM EDTA, 10 mM acetic anhydride, 10 mM ascorbic acid, and 10 mM glycerol [Neurospora crassa]
Activators (+): Tween 80 (10 mM, 1.5fold activation) [Neurospora crassa]; Tween 80 (activates 50% at 10 mM) [Neurospora crassa]
Inhibitors (-): 2-mercaptoethanol (10 mM, 16% loss of activity; 16% inhibition at 10 mM) [Neurospora crassa]; Acetic anhydride (10 mM, 7% loss of activity) [Neurospora crassa]; ascorbic acid (10 mM, 2.5% loss of activity) [Neurospora crassa]; Cu2+ (inhibits 37% at 1 mM) [Neurospora crassa]; CuCl2 (1 mM, 37% loss of activity) [Neurospora crassa]; dimethyl sulfoxide (10 mM, 14% loss of activity; 16% inhibition at 10 mM) [Neurospora crassa]; dithiothreitol (10 mM, 29% loss of activity; 29% inhibition at 10 mM) [Neurospora crassa]; Li+ (inhibits 24% at 1 mM) [Neurospora crassa]; LiCl (1 mM, 24% loss of activity) [Neurospora crassa]; MnCl2 (1 mM, 6% loss of activity) [Neurospora crassa]; the enzyme is not affected by 5 mM EDTA, suggesting that it is not a metallo enzyme [Neurospora crassa]; Ni2+ (inhibits 40% at 1 mM) [Neurospora crassa]; NiSO4 (1 mM, 40% loss of activity) [Neurospora crassa]; PMSF (0.5-1 mM, 59% loss of activity; 60& inhibition at 0.5-1 mM) [Neurospora crassa]; SDS (10 mM, complete loss of activity; complete inhibition at 10 mM) [Neurospora crassa]; Urea (10 mM, 15% loss of activity) [Neurospora crassa]; Zn2+ (inhibits 16% at 1 mM) [Neurospora crassa]; ZnSO4 (1 mM, 16% loss of activity) [Neurospora crassa]
Function: evolution (the enzyme belongs to the C15 family of carbohydrate esterases, the characteristic serine residue in the consensus sequence G-C-S-R-X-G involved in the catalytic mechanism is also conserved in enzyme NcGE. The enzyme harbors another two additional consensus sequences containing the glutamic acid and histidine residues that constitute the catalytic triad of enzyme NcGE) [Neurospora crassa]; the genomic sequence encoding NcGE does not contain any intron and the deduced protein lacks the carbohydrate binding module (CBM). NcGE has a consensus G-C-S-R-X-G motif conserved in the CE15 family where the serine residue serves as the catalytic nucleophile [Neurospora crassa]; physiological function (the complete hydrolysis of lignocellulose requires the actions of a variety of enzymes, including those that cleave the linkage between lignin and hemicellulose. The enzyme glucuronoyl esterase cleaves the ester linkage between lignin alcohols and xylan-bound 4-O-methyl-D-glucuronic acid of hemicellulose) [Neurospora crassa]; physiological function (the complete hydrolysis of lignocellulose requires the actions of a variety of enzymes, including those that cleave the linkage between lignin and hemicellulose. The enzyme glucuronoyl esterase (GE) that constitutes the C15 family of carbohydrate esterases, displays a unique ability to cleave the ester linkage between lignin alcohols and xylan-bound 4-O-methyl-D-glucuronic acid of hemicellulose) [Neurospora crassa]
Localisation: extracellular (the enzyme is secreted) [Neurospora crassa]; extracellular (the enzyme contains an N-terminal signal peptide sequence) [Neurospora crassa]
Post-translational modification: no glycoprotein (the genomic sequence encoding NcGE does not contain any intron and the deduced protein lacks the carbohydrate binding module (CBM)) [Neurospora crassa]
Subunits: x * 41300, about, sequence calculation, x * 44000, recombinant c-myc- and His6-tagged enzyme, SDS-PAGE [Neurospora crassa]
Molecular weight: 41300 Da (calculated from sequence) [Neurospora crassa]
pH optimum: 7 [Neurospora crassa]; 7 (recombinant enzyme) [Neurospora crassa]
Temperature optimum: 40-50 °C [Neurospora crassa]; 40-50 °C (recombinant enzyme) [Neurospora crassa]
pI: 8.8 (sequence calculation) [Neurospora crassa]; 8.8 (calculated from sequence) [Neurospora crassa]
pH stability: 4-7 (purified recombinant enzyme NcGE is stable in the relatively broad pH range of pH 4.0-7.0) [Neurospora crassa]
Thermal stability: 30-70 °C (purified recombinant enzyme NcGE is stable at 30°C, but it completely loses its activity when preincubated at 70°C for 30 min) [Neurospora crassa]
Cloning: C-terminally c-myc and hexahistidine-tagged enzyme is heterologously expressed in the methylotrophic yeast Pichia pastoris [Neurospora crassa]; gene cip2, DNA and amino acid sequence determination and analysis, sequence comparison with Cip2 from Hypocrea jecorina (UniProt ID G0RV93), recombinant expression of C-terminally c-myc- and His6-tagged NcGE from shuttle vector pPICZalphaA in the methylotrophic yeast Pichia pastoris strain KM71H, the enzyme is secreted, enzyme subcloning in Escherichia coli strain DH5alpha [Neurospora crassa]
Purification: recombinant extracellular c-myc/His6-tagged NcGE from Pichia pastoris, cell culture supernatant by nickel affinity and anion exchange chromatography [Neurospora crassa]

Sunner, H.; Charavgi, M.; Olsson, L.; Topakas, E.; Christakopoulos, P. Glucuronoyl esterase screening and characterization assays utilizing commercially available benzyl glucuronic acid ester (2015), Molecules, 20, 17807-17817 .
Organisms: Cerrena unicolor, Phanerodontia chrysosporium, Phanerodontia chrysosporium RP-78, Podospora anserina, Podospora anserina DSM 980, Podospora anserina ATCC MYA-4624, Podospora anserina FGSC 10383, Podospora anserina S, Schizophyllum commune, Schizophyllum commune H4-8, Thermothelomyces thermophilus, Thermothelomyces thermophilus DSM 1799, Thermothelomyces thermophilus ATCC 42464, Thermothelomyces thermophilus BCRC 31852, Trichoderma reesei, Trichoderma reesei QM6a
Substrates and products: 1-(4-hydroxy-3-methoxyphenyl)-1-(alpha-D-glucuronate)-2-(2-methoxyphenoxy)-3-propanol + H2O -> ? [Thermothelomyces thermophilus, Podospora anserina, Thermothelomyces thermophilus ATCC 42464, Podospora anserina ATCC MYA-4624, Podospora anserina DSM 980, Podospora anserina FGSC 10383, Thermothelomyces thermophilus BCRC 31852, Podospora anserina S, Thermothelomyces thermophilus DSM 1799]; benzyl D-glucuronic acid ester + H2O -> ? (the application of this substrate is described (a) in a Thin Layer Chromatography (TLC) assay for qualitative activity assessment (b) a spectrophotometer-based assay useful for screening, and (c) an HPLC-based assay allowing more precise activity determinations, enabling enzyme kinetics characterization. In addition, TLC and spectrophotometric methods are less costly and time consuming, and there is no need for complicated instruments for the analysis) [Trichoderma reesei, Phanerodontia chrysosporium, Trichoderma reesei QM6a]; benzyl D-glucuronic acid ester + H2O -> benzyl alcohol + D-glucuronic acid (the application of this substrate is described (a) in a Thin Layer Chromatography (TLC) assay for qualitative activity assessment (b) a spectrophotometer-based assay useful for screening, and (c) an HPLC-based assay allowing more precise activity determinations, enabling enzyme kinetics characterization. In addition, TLC and spectrophotometric methods are less costly and time consuming, and there is no need for complicated instruments for the analysis) [Thermothelomyces thermophilus, Podospora anserina, Cerrena unicolor, Phanerodontia chrysosporium, Thermothelomyces thermophilus ATCC 42464, Podospora anserina ATCC MYA-4624, Podospora anserina DSM 980, Podospora anserina FGSC 10383, Thermothelomyces thermophilus BCRC 31852, Podospora anserina S, Thermothelomyces thermophilus DSM 1799, Phanerodontia chrysosporium RP-78]; benzyl D-glucuronic acid ester + H2O -> benzyl alcohol + glucuronic acid (the application of this substrate is described (a) in a Thin Layer Chromatography (TLC) assay for qualitative activity assessment (b) a spectrophotometer-based assay useful for screening, and (c) an HPLC-based assay allowing more precise activity determinations, enabling enzyme kinetics characterization. In addition, TLC and spectrophotometric methods are less costly and time consuming, and there is no need for complicated instruments for the analysis) [Schizophyllum commune, Schizophyllum commune H4-8]; benzyl-D-glucuronate + H2O -> benzyl alcohol + D-glucuronic acid [Thermothelomyces thermophilus, Podospora anserina, Thermothelomyces thermophilus ATCC 42464, Podospora anserina ATCC MYA-4624, Podospora anserina DSM 980, Podospora anserina FGSC 10383, Thermothelomyces thermophilus BCRC 31852, Podospora anserina S, Thermothelomyces thermophilus DSM 1799]; design of BnGlcA-based glucuronoyl esterase (GE) assays for different applications: a thin-layer chromatography assay for qualitative activity detection, a coupled-enzyme spectrophotometric assay that can be used for high-throughput screening or general activity determinations and a HPLC-based detection method allowing kinetic determinations. The three-level experimental procedure not merely facilitates routine, fast and simple biochemical characterizations but it can also give rise to the discovery different GEs through an extensive screening of heterologous genomic and metagenomic expression libraries [Thermothelomyces thermophilus, Podospora anserina, Thermothelomyces thermophilus ATCC 42464, Podospora anserina ATCC MYA-4624, Podospora anserina DSM 980, Podospora anserina FGSC 10383, Thermothelomyces thermophilus BCRC 31852, Podospora anserina S, Thermothelomyces thermophilus DSM 1799]
KM: Michaelis-Menten kinetics [Thermothelomyces thermophilus, Podospora anserina]; 8.9 mM for 1-(4-hydroxy-3-methoxyphenyl)-1-(alpha-D-glucuronate)-2-(2-methoxyphenoxy)-3-propanol (pH 6.0, 45°C) [Thermothelomyces thermophilus]; 12.1 mM for 1-(4-hydroxy-3-methoxyphenyl)-1-(alpha-D-glucuronate)-2-(2-methoxyphenoxy)-3-propanol (pH 6.0, 35°C) [Podospora anserina]
kcat: 3.5 s-1 for 1-(4-hydroxy-3-methoxyphenyl)-1-(alpha-D-glucuronate)-2-(2-methoxyphenoxy)-3-propanol (pH 6.0, 45°C) [Thermothelomyces thermophilus]; 7.8 s-1 for 1-(4-hydroxy-3-methoxyphenyl)-1-(alpha-D-glucuronate)-2-(2-methoxyphenoxy)-3-propanol (pH 6.0, 35°C) [Podospora anserina]
pH optimum: 6 (assay at) [Thermothelomyces thermophilus, Podospora anserina]
Temperature optimum: 35 °C (assay at) [Podospora anserina]; 45 °C (assay at) [Thermothelomyces thermophilus]
Application: biofuel production (broad range of industrial applications for the biocatalytic processes of lignocellulose degradation and modification of lignocellulosic materials) [Thermothelomyces thermophilus, Trichoderma reesei, Podospora anserina, Schizophyllum commune, Cerrena unicolor, Phanerodontia chrysosporium]; molecular biology (the enzyme may prove a valuable as research tool for the investigation of lignin and lignin to carbohydrates-bond chemistry) [Trichoderma reesei, Schizophyllum commune]; molecular biology (the enzyme may prove a valuable research tool for the investigation of lignin and lignin to carbohydrates-bond chemistry) [Phanerodontia chrysosporium]; molecular biology (the enzyme may prove valuable as a research tool for the investigation of lignin and lignin to carbohydrates-bond chemistry) [Thermothelomyces thermophilus, Podospora anserina, Cerrena unicolor]

Dilokpimol, A.; Mäkelä, M.; Cerullo, G.; Zhou, M.; Varriale, S.; Gidijala, L.; Bras, J.; Jütten, P.; Piechot, A.; Verhaert, R.; Faraco, V.; Hilden, K.; de Vries, R. Fungal glucuronoyl esterases Genome mining based enzyme discovery and biochemical characterization (2018), N. Biotechnol., 40, 282-287 .
Organisms: Apiospora arundinis, Ascobolus immersus, Botryosphaeria dothidea, Parastagonospora nodorum, Stereum hirsutum, Dichomitus squalens, Dichomitus squalens LYAD-421, Hypholoma sublateritium, Hypholoma sublateritium FD-334 SS-4, Leptosphaeria maculans, Penicillium rubens, Penicillium rubens ATCC 28089, Phanerochaete carnosa, Phanerochaete carnosa HHB-10118-sp, Piromyces sp. E2, Podospora anserina, Podospora anserina FGSC 10383, Schizophyllum commune, Schizophyllum commune H4-8, Serendipita indica, Serendipita indica DSM 11827, Thermothelomyces thermophilus, Thermothelomyces thermophilus ATCC 42464, Trichoderma reesei, Trichoderma reesei QM6a
Substrates and products: benzyl D-glucuronate + H2O -> benzyl alcohol + D-glucuronic acid [Ascobolus immersus, Parastagonospora nodorum, Stereum hirsutum, Thermothelomyces thermophilus, Trichoderma reesei, Podospora anserina, Schizophyllum commune, Phanerochaete carnosa, Dichomitus squalens, Penicillium rubens, Hypholoma sublateritium, Serendipita indica, Piromyces sp. E2, Botryosphaeria dothidea, Apiospora arundinis, Thermothelomyces thermophilus ATCC 42464, Dichomitus squalens LYAD-421, Hypholoma sublateritium FD-334 SS-4, Podospora anserina FGSC 10383, Serendipita indica DSM 11827, Schizophyllum commune H4-8, Trichoderma reesei QM6a, Penicillium rubens ATCC 28089, Phanerochaete carnosa HHB-10118-sp]; benzyl D-glucuronate + H2O -> benzyl alcohol + glucuronic acid [Leptosphaeria maculans]
Specific activity: 0.24 µmol/min/mg (pH 6.0, 45°C) [Schizophyllum commune]; 1.02 µmol/min/mg (pH 6.0, 45°C) [Apiospora arundinis]; 1.9 µmol/min/mg (pH 6.0, 45°C) [Thermothelomyces thermophilus]; 2.16 µmol/min/mg (pH 6.0, 45°C) [Podospora anserina]; 2.76 µmol/min/mg (pH 6.0, 45°C) [Dichomitus squalens]; 3.6 µmol/min/mg (pH 6.0, 45°C) [Podospora anserina]; 4.02 µmol/min/mg (pH 6.0, 45°C) [Serendipita indica]; 4.6 µmol/min/mg (pH 6.0, 45°C) [Parastagonospora nodorum, Botryosphaeria dothidea]; 9.72 µmol/min/mg (pH 6.0, 45°C) [Penicillium rubens]; 13.5 µmol/min/mg (pH 6.0, 45°C) [Ascobolus immersus]; 19.98 µmol/min/mg (pH 6.0, 45°C) [Stereum hirsutum, Trichoderma reesei]; 31.2 µmol/min/mg (pH 6.0, 45°C) [Piromyces sp. E2]; 69.5 µmol/min/mg (pH 6.0, 45°C) [Dichomitus squalens]; 140.01 µmol/min/mg (pH 6.0, 45°C) [Hypholoma sublateritium]; 270 µmol/min/mg (pH 6.0, 45°C) [Phanerochaete carnosa]
Post-translational modification: glycoprotein [Ascobolus immersus, Parastagonospora nodorum, Thermothelomyces thermophilus, Trichoderma reesei, Podospora anserina, Schizophyllum commune, Dichomitus squalens, Penicillium rubens, Serendipita indica, Piromyces sp. E2, Botryosphaeria dothidea, Apiospora arundinis]
Molecular weight: 39000 Da (calculated) [Botryosphaeria dothidea]; 39500 Da (calculated) [Parastagonospora nodorum]; 40000 Da (calculated) [Apiospora arundinis]; 40200 Da (calculated) [Schizophyllum commune, Penicillium rubens]; 40300 Da (calculated) [Thermothelomyces thermophilus, Podospora anserina]; 40600 Da (calculated) [Piromyces sp. E2]; 41600 Da (calculated) [Leptosphaeria maculans]; 41800 Da (calculated) [Dichomitus squalens]; 42500 Da (calculated) [Phanerochaete carnosa]; 46700 Da (calculated) [Trichoderma reesei, Dichomitus squalens]; 47200 Da (calculated) [Stereum hirsutum]; 47400 Da (calculated) [Hypholoma sublateritium]; 47600 Da (calculated) [Ascobolus immersus]; 47900 Da (calculated) [Serendipita indica]; 49200 Da (calculated) [Podospora anserina]
pI: 4.2 (calculated) [Dichomitus squalens]; 4.3 (calculated) [Schizophyllum commune]; 4.6 (calculated) [Stereum hirsutum, Phanerochaete carnosa]; 5 (calculated) [Dichomitus squalens]; 5.6 (calculated) [Thermothelomyces thermophilus, Hypholoma sublateritium]; 6.1 (calculated) [Piromyces sp. E2]; 6.3 (calculated) [Penicillium rubens]; 6.4 (calculated) [Trichoderma reesei]; 6.7 (calculated) [Apiospora arundinis]; 7.2 (calculated) [Botryosphaeria dothidea]; 7.7 (calculated) [Ascobolus immersus]; 7.8 (calculated) [Parastagonospora nodorum]; 8.1 (calculated) [Podospora anserina]; 8.2 (calculated) [Leptosphaeria maculans]; 8.3 (calculated) [Serendipita indica]; 8.5 (calculated) [Podospora anserina]

Enzyme: EC 3.1.1.117: (4-O-methyl)-D-glucuronate---lignin esterase.
Lin 2018, Protein: A0A386GY48 [Gelatoporia subvermispora]; A0A386GY52 [Pleurotus eryngii]
Lin 2018, Names used: CsGE [Gelatoporia subvermispora]; FGE [Gelatoporia subvermispora, Pleurotus eryngii]; fungal glucuronoyl esterase [Gelatoporia subvermispora, Pleurotus eryngii]; PeGE [Pleurotus eryngii]
Mosbech 2018, Protein: A0A0A7EQR3 (A0A0A7EQR3: Daedalea unicolor)
Mosbech 2018, Names used: 4-O-methyl-glucuronoyl methylesterase (UniProt); CuGE; glucuronoyl esterase
dErrico 2016, Protein: A0A0A7EQR3 [Cerrena unicolor]; SCHCODRAFT_238770 (D8QLP9) [Schizophyllum commune, Schizophyllum commune H4-8]; cip2 (G0RV93) (i.e. Trichoderma reesei) [Trichoderma reesei]
Huynh 2016, Protein: Cip2 (Q7S1X0) [Neurospora crassa, Neurospora crassa 74-OR23-1A, Neurospora crassa ATCC 24698, Neurospora crassa CBS 708.71, Neurospora crassa DSM 1257, Neurospora crassa FGSC 987]
Huynh 2016, Names used: 4-O-methyl-glucuronoyl methylesterase (UniProt) [Neurospora crassa]; Cip2 [Neurospora crassa]; NcGE [Neurospora crassa]
Sunner 2015, Protein: A0A0A7EQR3 [Cerrena unicolor]; e_gw1.18.61.1 (P0CT87), e_gw1.11.1537.1 (P0CT88) [Phanerodontia chrysosporium]; e_gw1.18.61.1 (P0CT87) [Phanerodontia chrysosporium RP-78]; ge1 (B2ABS0) (ge1 (B2ABS0): Pleurage anserina) [Podospora anserina, Podospora anserina DSM 980]; ge1 (B2ABS0) (Pleurage anserina) [Podospora anserina ATCC MYA-4624, Podospora anserina FGSC 10383, Podospora anserina S]; SCHCODRAFT_238770 (D8QLP9) [Schizophyllum commune, Schizophyllum commune H4-8]; ge2 (G2QJR6) (ge2 (G2QJR6): Sporotrichum thermophile) [Thermothelomyces thermophilus, Thermothelomyces thermophilus DSM 1799]; ge2 (G2QJR6) (Sporotrichum thermophile) [Thermothelomyces thermophilus ATCC 42464, Thermothelomyces thermophilus BCRC 31852]; cip2 (G0RV93) [Trichoderma reesei, Trichoderma reesei QM6a]
Sunner 2015, Names used: 4-O-methyl-glucuronoyl methylesterase (UniProt) [Thermothelomyces thermophilus, Podospora anserina]; CuGE [Cerrena unicolor]; GE Cip2 [Trichoderma reesei]; GE1 [Podospora anserina]; Ge2 [Thermothelomyces thermophilus]; glucuronoyl esterase [Thermothelomyces thermophilus, Podospora anserina]; glucuronoyl esterase 1 [Podospora anserina]; glucuronoyl esterase 2 [Thermothelomyces thermophilus]; PaGE1 [Podospora anserina]; PcGE1 [Phanerodontia chrysosporium]; PcGE2 [Phanerodontia chrysosporium]; ScGE1 [Schizophyllum commune]; StGE2 [Thermothelomyces thermophilus]
Dilokpimol 2018, Protein: R7SXC9 [Dichomitus squalens, Dichomitus squalens LYAD-421]; A0A0D2LPD9 [Hypholoma sublateritium, Hypholoma sublateritium FD-334 SS-4]; LEMA_P067000.1 (E4ZH04) [Leptosphaeria maculans]; Pc13g07350;PCH_Pc13g07350 (B6H3U7) [Penicillium rubens, Penicillium rubens ATCC 28089]; PHACADRAFT_247750 (K5XDZ6) [Phanerochaete carnosa, Phanerochaete carnosa HHB-10118-sp]; A0A1Y3N892 [Piromyces sp. E2]; ge1 (B2ABS0), B2API8 [Podospora anserina, Podospora anserina FGSC 10383]; SCHCODRAFT_238770 (D8QLP9) [Schizophyllum commune, Schizophyllum commune H4-8]; PIIN_08862 (G4TU99) [Serendipita indica, Serendipita indica DSM 11827]; ge2 (G2QJR6) [Thermothelomyces thermophilus, Thermothelomyces thermophilus ATCC 42464]; cip2 (G0RV93) [Trichoderma reesei, Trichoderma reesei QM6a]
Dilokpimol 2018, Names used: AiGE1 [Ascobolus immersus]; AmGE1 [Apiospora arundinis]; BdGE1 [Botryosphaeria dothidea]; Cip2 [Trichoderma reesei]; DsGE1 [Dichomitus squalens]; DsGE2 [Dichomitus squalens]; HsGE1 [Hypholoma sublateritium]; LmGE1 [Leptosphaeria maculans]; PaGE1 [Podospora anserina]; PaGE3 [Podospora anserina]; PcGCE [Phanerochaete carnosa]; PiGE1 [Serendipita indica]; PirGE1 [Piromyces sp. E2]; PrGE1 [Penicillium rubens]; ScGE [Schizophyllum commune]; ShGE1 [Stereum hirsutum]; SnGE1 [Parastagonospora nodorum]